# compound 11nn [PMID: 1656041]
Type: synthetic organic

Targets:
1. hydroxymethylglutaryl-CoA reductase [Hmgcr] (inhibitor, inhibition; pIC50 7.3; rat; PMID 1656041)
2. hydroxymethylglutaryl-CoA reductase [HMGCR] (inhibitor, inhibition; pIC50 6.6; human; PMID 1656041)